Class: enzyme

Ligands:
compound 77 [PMID: 24793884] (inhibitor, inhibition; human; PMID 24793884)

Target: cyclin dependent kinase 18
Family: TAIRE subfamily
Genes: human CDK18; mouse Cdk18; rat Cdk18